Prkcb (protein kinase C, beta)
Rattus norvegicus, PhosphoSitePlus regulatory sites

Protein type: EC 2.7.11.13; KINASE; Kinase, protein; Motility/polarity/chemotaxis; Protein kinase, AGC; Protein kinase, Ser/Thr (non-receptor)
UniProt: P68403

Modified sites with a known effect (4):
- T500 phosphorylation: WDGVTTKtFCGTPDY | domain Pkinase | function: enzymatic activity, induced | PMID 21215369
- T635 phosphorylation: SNFDKEFtRQPVELT | domain Pkinase_C | function: intracellular localization; enzymatic activity, induced | process: transcription, altered | note: increases expression of c-Fos and c-Jun | PMID 8327493
- T642 phosphorylation: TRQPVELtPTDKLFI | domain Pkinase_C | function: intracellular localization; protein conformation; enzymatic activity, induced | process: transcription, altered | note: increases expression of c-Fos and c-Jun | PMID 21215369; 8034726; 8327493
- S661 phosphorylation: QNEFAGFsYTNPEFV | domain Pkinase_C | function: protein conformation | PMID 21215369
